potassium chromate(VI) (part 7 of 10)
Homo sapiens, Comparative Toxicogenomics Database, MeSH C027373

- [potassium chromate(VI) co-treated with epigallocatechin gallate] results in decreased expression of PCID2 mRNA (PMID 22079256)
- [potassium chromate(VI) co-treated with epigallocatechin gallate] results in decreased expression of PDCD10 mRNA (PMID 22079256)
- [potassium chromate(VI) co-treated with epigallocatechin gallate] results in decreased expression of PDCD5 mRNA (PMID 22079256)
- [potassium chromate(VI) co-treated with epigallocatechin gallate] results in decreased expression of PDE7B mRNA (PMID 22079256)
- [potassium chromate(VI) co-treated with epigallocatechin gallate] results in decreased expression of PDGFC mRNA (PMID 22079256)
- [potassium chromate(VI) co-treated with epigallocatechin gallate] results in decreased expression of PDGFRB mRNA (PMID 22079256)
- [potassium chromate(VI) co-treated with epigallocatechin gallate] results in decreased expression of PDHB mRNA (PMID 22079256)
- [potassium chromate(VI) co-treated with epigallocatechin gallate] results in increased expression of PDK1 mRNA (PMID 22079256)
- [potassium chromate(VI) co-treated with epigallocatechin gallate] results in decreased expression of PDLIM5 mRNA (PMID 22079256)
- [potassium chromate(VI) co-treated with epigallocatechin gallate] results in increased expression of PDRG1 mRNA (PMID 22079256)
- [potassium chromate(VI) co-treated with epigallocatechin gallate] results in decreased expression of PDS5B mRNA (PMID 22079256)
- [potassium chromate(VI) co-treated with epigallocatechin gallate] results in increased expression of PDXP mRNA (PMID 22079256)
- [potassium chromate(VI) co-treated with epigallocatechin gallate] results in decreased expression of PEAK1 mRNA (PMID 22079256)
- [potassium chromate(VI) co-treated with epigallocatechin gallate] results in increased expression of PELI1 mRNA (PMID 22079256)
- [potassium chromate(VI) co-treated with epigallocatechin gallate] results in increased expression of PER2 mRNA (PMID 22079256)
- [potassium chromate(VI) co-treated with epigallocatechin gallate] results in decreased expression of PEX11B mRNA (PMID 22079256)
- [potassium chromate(VI) co-treated with epigallocatechin gallate] results in decreased expression of PEX2 mRNA (PMID 22079256)
- [potassium chromate(VI) co-treated with epigallocatechin gallate] results in decreased expression of PEX3 mRNA (PMID 22079256)
- [potassium chromate(VI) co-treated with epigallocatechin gallate] results in increased expression of PFKFB3 mRNA (PMID 22079256)
- [potassium chromate(VI) co-treated with epigallocatechin gallate] results in decreased expression of PHACTR2 mRNA (PMID 22079256)
- [potassium chromate(VI) co-treated with epigallocatechin gallate] results in decreased expression of PHACTR4 mRNA (PMID 22079256)
- [potassium chromate(VI) co-treated with epigallocatechin gallate] results in decreased expression of PHF11 mRNA (PMID 22079256)
- [potassium chromate(VI) co-treated with epigallocatechin gallate] results in decreased expression of PHF19 mRNA (PMID 22079256)
- [potassium chromate(VI) co-treated with epigallocatechin gallate] results in decreased expression of PHIP mRNA (PMID 22079256)
- [potassium chromate(VI) co-treated with epigallocatechin gallate] results in increased expression of PHKG1 mRNA (PMID 22079256)
- [potassium chromate(VI) co-treated with epigallocatechin gallate] results in increased expression of PHLDA2 mRNA (PMID 22079256)
- [potassium chromate(VI) co-treated with epigallocatechin gallate] results in decreased expression of PHLDB1 mRNA (PMID 22079256)
- [potassium chromate(VI) co-treated with epigallocatechin gallate] results in decreased expression of PIAS1 mRNA (PMID 22079256)
- [potassium chromate(VI) co-treated with epigallocatechin gallate] results in decreased expression of PIBF1 mRNA (PMID 22079256)
- [potassium chromate(VI) co-treated with epigallocatechin gallate] results in decreased expression of PICALM mRNA (PMID 22079256)
- [potassium chromate(VI) co-treated with epigallocatechin gallate] results in decreased expression of PICK1 mRNA (PMID 22079256)
- [potassium chromate(VI) co-treated with epigallocatechin gallate] results in increased expression of PID1 mRNA (PMID 22079256)
- [potassium chromate(VI) co-treated with epigallocatechin gallate] results in increased expression of PIGA mRNA (PMID 22079256)
- [potassium chromate(VI) co-treated with epigallocatechin gallate] results in decreased expression of PIGF mRNA (PMID 22079256)
- [potassium chromate(VI) co-treated with epigallocatechin gallate] results in decreased expression of PIGP mRNA (PMID 22079256)
- [potassium chromate(VI) co-treated with epigallocatechin gallate] results in decreased expression of PIGV mRNA (PMID 22079256)
- [potassium chromate(VI) co-treated with epigallocatechin gallate] results in decreased expression of PIK3CB mRNA (PMID 22079256)
- [potassium chromate(VI) co-treated with epigallocatechin gallate] results in decreased expression of PIK3CD mRNA (PMID 22079256)
- [potassium chromate(VI) co-treated with epigallocatechin gallate] results in decreased expression of PIP4K2A mRNA (PMID 22079256)
- [potassium chromate(VI) co-treated with epigallocatechin gallate] results in decreased expression of PKD2 mRNA (PMID 22079256)
- [potassium chromate(VI) co-treated with epigallocatechin gallate] results in decreased expression of PKN2 mRNA (PMID 22079256)
- [potassium chromate(VI) co-treated with epigallocatechin gallate] results in decreased expression of PKP2 mRNA (PMID 22079256)
- [potassium chromate(VI) co-treated with epigallocatechin gallate] results in increased expression of PLAGL1 mRNA (PMID 22079256)
- [potassium chromate(VI) co-treated with epigallocatechin gallate] results in decreased expression of PLCE1 mRNA (PMID 22079256)
- [potassium chromate(VI) co-treated with epigallocatechin gallate] results in decreased expression of PLD1 mRNA (PMID 22079256)
- [potassium chromate(VI) co-treated with epigallocatechin gallate] results in decreased expression of PLEK2 mRNA (PMID 22079256)
- [potassium chromate(VI) co-treated with epigallocatechin gallate] results in decreased expression of PLEKHA5 mRNA (PMID 22079256)
- [potassium chromate(VI) co-treated with epigallocatechin gallate] results in decreased expression of PLEKHA7 mRNA (PMID 22079256)
- [potassium chromate(VI) co-treated with epigallocatechin gallate] results in decreased expression of PLGRKT mRNA (PMID 22079256)
- [potassium chromate(VI) co-treated with epigallocatechin gallate] results in increased expression of PLIN2 mRNA (PMID 22079256)
- [potassium chromate(VI) co-treated with epigallocatechin gallate] results in decreased expression of PLK2 mRNA (PMID 22079256)
- [potassium chromate(VI) co-treated with epigallocatechin gallate] results in increased expression of PLOD3 mRNA (PMID 22079256)
- [potassium chromate(VI) co-treated with epigallocatechin gallate] results in decreased expression of PLPP1 mRNA (PMID 22079256)
- [potassium chromate(VI) co-treated with epigallocatechin gallate] results in decreased expression of PLPP3 mRNA (PMID 22079256)
- [potassium chromate(VI) co-treated with epigallocatechin gallate] results in decreased expression of PLS1 mRNA (PMID 22079256)
- [potassium chromate(VI) co-treated with epigallocatechin gallate] results in decreased expression of PLXNA2 mRNA (PMID 22079256)
- [potassium chromate(VI) co-treated with epigallocatechin gallate] results in increased expression of PMAIP1 mRNA (PMID 22079256)
- [potassium chromate(VI) co-treated with epigallocatechin gallate] results in decreased expression of PMP22 mRNA (PMID 22079256)
- [potassium chromate(VI) co-treated with epigallocatechin gallate] results in decreased expression of PMS1 mRNA (PMID 22079256)
- [potassium chromate(VI) co-treated with epigallocatechin gallate] results in increased expression of PMS2P3 mRNA (PMID 22079256)
- [potassium chromate(VI) co-treated with epigallocatechin gallate] results in increased expression of PNN mRNA (PMID 22079256)
- [potassium chromate(VI) co-treated with epigallocatechin gallate] results in increased expression of PNP mRNA (PMID 22079256)
- [potassium chromate(VI) co-treated with epigallocatechin gallate] results in increased expression of PNPLA2 mRNA (PMID 22079256)
- [potassium chromate(VI) co-treated with epigallocatechin gallate] results in decreased expression of PNPT1 mRNA (PMID 22079256)
- [potassium chromate(VI) co-treated with epigallocatechin gallate] results in decreased expression of POC1A mRNA (PMID 22079256)
- [potassium chromate(VI) co-treated with epigallocatechin gallate] results in decreased expression of POC5 mRNA (PMID 22079256)
- [potassium chromate(VI) co-treated with epigallocatechin gallate] results in decreased expression of POLA2 mRNA (PMID 22079256)
- [potassium chromate(VI) co-treated with epigallocatechin gallate] results in decreased expression of POLE2 mRNA (PMID 22079256)
- [potassium chromate(VI) co-treated with epigallocatechin gallate] results in increased expression of POLE3 mRNA (PMID 22079256)
- [potassium chromate(VI) co-treated with epigallocatechin gallate] results in decreased expression of POLI mRNA (PMID 22079256)
- [potassium chromate(VI) co-treated with epigallocatechin gallate] results in increased expression of POLR1D mRNA (PMID 22079256)
- [potassium chromate(VI) co-treated with epigallocatechin gallate] results in increased expression of POLR1F mRNA (PMID 22079256)
- [potassium chromate(VI) co-treated with epigallocatechin gallate] results in decreased expression of POLR3B mRNA (PMID 22079256)
- [potassium chromate(VI) co-treated with epigallocatechin gallate] results in decreased expression of POLR3H mRNA (PMID 22079256)
- [potassium chromate(VI) co-treated with epigallocatechin gallate] results in decreased expression of POP1 mRNA (PMID 22079256)
- [potassium chromate(VI) co-treated with epigallocatechin gallate] results in decreased expression of POP5 mRNA (PMID 22079256)
- [potassium chromate(VI) co-treated with epigallocatechin gallate] results in decreased expression of POT1 mRNA (PMID 22079256)
- [potassium chromate(VI) co-treated with epigallocatechin gallate] results in increased expression of POU5F1B mRNA (PMID 22079256)
- [potassium chromate(VI) co-treated with epigallocatechin gallate] results in increased expression of PPDPF mRNA (PMID 22079256)
- [potassium chromate(VI) co-treated with epigallocatechin gallate] results in decreased expression of PPFIBP1 mRNA (PMID 22079256)
- [potassium chromate(VI) co-treated with epigallocatechin gallate] results in decreased expression of PPIL2 mRNA (PMID 22079256)
- [potassium chromate(VI) co-treated with epigallocatechin gallate] results in decreased expression of PPIP5K2 mRNA (PMID 22079256)
- [potassium chromate(VI) co-treated with epigallocatechin gallate] results in decreased expression of PPME1 mRNA (PMID 22079256)
- [potassium chromate(VI) co-treated with epigallocatechin gallate] results in decreased expression of PPP1R12A mRNA (PMID 22079256)
- epigallocatechin gallate inhibits the reaction [potassium chromate(VI) results in increased expression of PPP1R15A mRNA] (PMID 22079256)
- [potassium chromate(VI) co-treated with epigallocatechin gallate] results in increased expression of PPP1R15A mRNA (PMID 22079256)
- [potassium chromate(VI) co-treated with epigallocatechin gallate] results in increased expression of PPP1R18 mRNA (PMID 22079256)
- [potassium chromate(VI) co-treated with epigallocatechin gallate] results in decreased expression of PPP2R3A mRNA (PMID 22079256)
- [potassium chromate(VI) co-treated with epigallocatechin gallate] results in decreased expression of PPP2R3C mRNA (PMID 22079256)
- [potassium chromate(VI) co-treated with epigallocatechin gallate] results in decreased expression of PPP3CC mRNA (PMID 22079256)
- [potassium chromate(VI) co-treated with epigallocatechin gallate] results in decreased expression of PPP4R4 mRNA (PMID 22079256)
- [potassium chromate(VI) co-treated with epigallocatechin gallate] results in decreased expression of PPP6R3 mRNA (PMID 22079256)
- [potassium chromate(VI) co-treated with epigallocatechin gallate] results in increased expression of PPRC1 mRNA (PMID 22079256)
- [potassium chromate(VI) co-treated with epigallocatechin gallate] results in decreased expression of PPWD1 mRNA (PMID 22079256)
- [potassium chromate(VI) co-treated with epigallocatechin gallate] results in decreased expression of PREB mRNA (PMID 22079256)
- [potassium chromate(VI) co-treated with epigallocatechin gallate] results in decreased expression of PRELID2 mRNA (PMID 22079256)
- [potassium chromate(VI) co-treated with epigallocatechin gallate] results in decreased expression of PRICKLE2 mRNA (PMID 22079256)
- [potassium chromate(VI) co-treated with epigallocatechin gallate] results in decreased expression of PRIM1 mRNA (PMID 22079256)
- [potassium chromate(VI) co-treated with epigallocatechin gallate] results in decreased expression of PRIM2 mRNA (PMID 22079256)
- [potassium chromate(VI) co-treated with epigallocatechin gallate] results in decreased expression of PRIMPOL mRNA (PMID 22079256)
- [potassium chromate(VI) co-treated with epigallocatechin gallate] results in decreased expression of PRKCH mRNA (PMID 22079256)
- [potassium chromate(VI) co-treated with epigallocatechin gallate] results in increased expression of PRKCSH mRNA (PMID 22079256)
- [potassium chromate(VI) co-treated with epigallocatechin gallate] results in decreased expression of PRKD1 mRNA (PMID 22079256)
- [potassium chromate(VI) co-treated with epigallocatechin gallate] results in decreased expression of PRLR mRNA (PMID 22079256)
- [potassium chromate(VI) co-treated with epigallocatechin gallate] results in decreased expression of PRMT3 mRNA (PMID 22079256)
- [potassium chromate(VI) co-treated with epigallocatechin gallate] results in increased expression of PRO2268 mRNA (PMID 22079256)
- [potassium chromate(VI) co-treated with epigallocatechin gallate] results in decreased expression of PRORP mRNA (PMID 22079256)
- [potassium chromate(VI) co-treated with epigallocatechin gallate] results in increased expression of PRPF38B mRNA (PMID 22079256)
- [potassium chromate(VI) co-treated with epigallocatechin gallate] results in decreased expression of PRPSAP2 mRNA (PMID 22079256)
- [potassium chromate(VI) co-treated with epigallocatechin gallate] results in decreased expression of PRSS23 mRNA (PMID 22079256)
- [potassium chromate(VI) co-treated with epigallocatechin gallate] results in decreased expression of PRUNE1 mRNA (PMID 22079256)
- [potassium chromate(VI) co-treated with epigallocatechin gallate] results in decreased expression of PRXL2C mRNA (PMID 22079256)
- [potassium chromate(VI) co-treated with epigallocatechin gallate] results in decreased expression of PSG3 mRNA (PMID 22079256)
- [potassium chromate(VI) co-treated with epigallocatechin gallate] results in decreased expression of PSIP1 mRNA (PMID 22079256)
- [potassium chromate(VI) co-treated with epigallocatechin gallate] results in decreased expression of PSME3IP1 mRNA (PMID 22079256)
- [potassium chromate(VI) co-treated with epigallocatechin gallate] results in decreased expression of PSRC1 mRNA (PMID 22079256)
- [potassium chromate(VI) co-treated with epigallocatechin gallate] results in increased expression of PTAFR mRNA (PMID 22079256)
- [potassium chromate(VI) co-treated with epigallocatechin gallate] results in decreased expression of PTER mRNA (PMID 22079256)
- [potassium chromate(VI) co-treated with epigallocatechin gallate] results in increased expression of PTGDS mRNA (PMID 22079256)
- [potassium chromate(VI) co-treated with epigallocatechin gallate] results in decreased expression of PTK2 mRNA (PMID 22079256)
- [potassium chromate(VI) co-treated with epigallocatechin gallate] results in increased expression of PTP4A1 mRNA (PMID 22079256)
- [potassium chromate(VI) co-treated with epigallocatechin gallate] results in decreased expression of PTPN12 mRNA (PMID 22079256)
- [potassium chromate(VI) co-treated with epigallocatechin gallate] results in decreased expression of PTPN13 mRNA (PMID 22079256)
- [potassium chromate(VI) co-treated with epigallocatechin gallate] results in decreased expression of PTPN3 mRNA (PMID 22079256)
- [potassium chromate(VI) co-treated with epigallocatechin gallate] results in decreased expression of PTPN4 mRNA (PMID 22079256)
- [potassium chromate(VI) co-treated with epigallocatechin gallate] results in decreased expression of PTPRE mRNA (PMID 22079256)
- [potassium chromate(VI) co-treated with epigallocatechin gallate] results in decreased expression of PTPRJ mRNA (PMID 22079256)
- [potassium chromate(VI) co-treated with epigallocatechin gallate] results in decreased expression of PTRH1 mRNA (PMID 22079256)
- [potassium chromate(VI) co-treated with epigallocatechin gallate] results in decreased expression of PTX3 mRNA (PMID 22079256)
- [potassium chromate(VI) co-treated with epigallocatechin gallate] results in decreased expression of PUDP mRNA (PMID 22079256)
- [potassium chromate(VI) co-treated with epigallocatechin gallate] results in decreased expression of PUS10 mRNA (PMID 22079256)
- [potassium chromate(VI) co-treated with epigallocatechin gallate] results in decreased expression of PUS7 mRNA (PMID 22079256)
- [potassium chromate(VI) co-treated with epigallocatechin gallate] results in decreased expression of PUS7L mRNA (PMID 22079256)
- [potassium chromate(VI) co-treated with epigallocatechin gallate] results in decreased expression of PWP1 mRNA (PMID 22079256)
- [potassium chromate(VI) co-treated with epigallocatechin gallate] results in decreased expression of PXMP4 mRNA (PMID 22079256)
- [potassium chromate(VI) co-treated with epigallocatechin gallate] results in increased expression of PYGM mRNA (PMID 22079256)
- [potassium chromate(VI) co-treated with epigallocatechin gallate] results in decreased expression of QTGAL mRNA (PMID 22079256)
- [potassium chromate(VI) co-treated with epigallocatechin gallate] results in increased expression of RAB11FIP5 mRNA (PMID 22079256)
- [potassium chromate(VI) co-treated with epigallocatechin gallate] results in increased expression of RAB12 mRNA (PMID 22079256)
- [potassium chromate(VI) co-treated with epigallocatechin gallate] results in decreased expression of RAB1A mRNA (PMID 22079256)
- [potassium chromate(VI) co-treated with epigallocatechin gallate] results in increased expression of RAB1C mRNA (PMID 22079256)
- [potassium chromate(VI) co-treated with epigallocatechin gallate] results in decreased expression of RAB27B mRNA (PMID 22079256)
- [potassium chromate(VI) co-treated with epigallocatechin gallate] results in decreased expression of RAB28 mRNA (PMID 22079256)
- [potassium chromate(VI) co-treated with epigallocatechin gallate] results in decreased expression of RAB31 mRNA (PMID 22079256)
- [potassium chromate(VI) co-treated with epigallocatechin gallate] results in increased expression of RAB33B mRNA (PMID 22079256)
- [potassium chromate(VI) co-treated with epigallocatechin gallate] results in decreased expression of RAB3GAP2 mRNA (PMID 22079256)
- [potassium chromate(VI) co-treated with epigallocatechin gallate] results in decreased expression of RAB3IP mRNA (PMID 22079256)
- [potassium chromate(VI) co-treated with epigallocatechin gallate] results in decreased expression of RABGAP1 mRNA (PMID 22079256)
- [potassium chromate(VI) co-treated with epigallocatechin gallate] results in decreased expression of RABGAP1L mRNA (PMID 22079256)
- [potassium chromate(VI) co-treated with epigallocatechin gallate] results in increased expression of RAC1 mRNA (PMID 22079256)
- [potassium chromate(VI) co-treated with epigallocatechin gallate] results in decreased expression of RAD50 mRNA (PMID 22079256)
- [potassium chromate(VI) co-treated with epigallocatechin gallate] results in decreased expression of RAD51 mRNA (PMID 22079256)
- [potassium chromate(VI) co-treated with epigallocatechin gallate] results in decreased expression of RAD51B mRNA (PMID 22079256)
- [potassium chromate(VI) co-treated with epigallocatechin gallate] results in decreased expression of RAD51C mRNA (PMID 22079256)
- [potassium chromate(VI) co-treated with epigallocatechin gallate] results in increased expression of RAET1G mRNA (PMID 22079256)
- [potassium chromate(VI) co-treated with epigallocatechin gallate] results in decreased expression of RALGAPA2 mRNA (PMID 22079256)
- [potassium chromate(VI) co-treated with epigallocatechin gallate] results in decreased expression of RALGPS2 mRNA (PMID 22079256)
- [potassium chromate(VI) co-treated with epigallocatechin gallate] results in decreased expression of RAPGEF2 mRNA (PMID 22079256)
- [potassium chromate(VI) co-treated with epigallocatechin gallate] results in decreased expression of RAPGEF6 mRNA (PMID 22079256)
- [potassium chromate(VI) co-treated with epigallocatechin gallate] results in decreased expression of RARRES1 mRNA (PMID 22079256)
- [potassium chromate(VI) co-treated with epigallocatechin gallate] results in decreased expression of RARS1 mRNA (PMID 22079256)
- [potassium chromate(VI) co-treated with epigallocatechin gallate] results in decreased expression of RASAL2 mRNA (PMID 22079256)
- [potassium chromate(VI) co-treated with epigallocatechin gallate] results in decreased expression of RASGRP3 mRNA (PMID 22079256)
- [potassium chromate(VI) co-treated with epigallocatechin gallate] results in increased expression of RASL11A mRNA (PMID 22079256)
- [potassium chromate(VI) co-treated with epigallocatechin gallate] results in decreased expression of RASSF8 mRNA (PMID 22079256)
- [potassium chromate(VI) co-treated with epigallocatechin gallate] results in decreased expression of RBFOX2 mRNA (PMID 22079256)
- [potassium chromate(VI) co-treated with epigallocatechin gallate] results in increased expression of RBM15B mRNA (PMID 22079256)
- [potassium chromate(VI) co-treated with epigallocatechin gallate] results in decreased expression of RBM23 mRNA (PMID 22079256)
- [potassium chromate(VI) co-treated with epigallocatechin gallate] results in decreased expression of RBM45 mRNA (PMID 22079256)
- [potassium chromate(VI) co-treated with epigallocatechin gallate] results in decreased expression of RBMS1 mRNA (PMID 22079256)
- [potassium chromate(VI) co-treated with epigallocatechin gallate] results in decreased expression of RBX1 mRNA (PMID 22079256)
- [potassium chromate(VI) co-treated with epigallocatechin gallate] results in decreased expression of RCAN3 mRNA (PMID 22079256)
- [potassium chromate(VI) co-treated with epigallocatechin gallate] results in increased expression of RCL1 mRNA (PMID 22079256)
- [potassium chromate(VI) co-treated with epigallocatechin gallate] results in decreased expression of RECK mRNA (PMID 22079256)
- [potassium chromate(VI) co-treated with epigallocatechin gallate] results in decreased expression of REV3L mRNA (PMID 22079256)
- [potassium chromate(VI) co-treated with epigallocatechin gallate] results in decreased expression of RFLNA mRNA (PMID 22079256)
- [potassium chromate(VI) co-treated with epigallocatechin gallate] results in decreased expression of RFT1 mRNA (PMID 22079256)
- [potassium chromate(VI) co-treated with epigallocatechin gallate] results in decreased expression of RFX3 mRNA (PMID 22079256)
- [potassium chromate(VI) co-treated with epigallocatechin gallate] results in decreased expression of RFXANK mRNA (PMID 22079256)
- [potassium chromate(VI) co-treated with epigallocatechin gallate] results in increased expression of RGCC mRNA (PMID 22079256)
- [potassium chromate(VI) co-treated with epigallocatechin gallate] results in decreased expression of RGL1 mRNA (PMID 22079256)
- [potassium chromate(VI) co-treated with epigallocatechin gallate] results in increased expression of RGS2 mRNA (PMID 22079256)
- [potassium chromate(VI) co-treated with epigallocatechin gallate] results in decreased expression of RGS4 mRNA (PMID 22079256)
- [potassium chromate(VI) co-treated with epigallocatechin gallate] results in increased expression of RHBDD2 mRNA (PMID 22079256)
- [potassium chromate(VI) co-treated with epigallocatechin gallate] results in decreased expression of RHBDL2 mRNA (PMID 22079256)
- [potassium chromate(VI) co-treated with epigallocatechin gallate] results in decreased expression of RHOBTB1 mRNA (PMID 22079256)
- [potassium chromate(VI) co-treated with epigallocatechin gallate] results in decreased expression of RIC1 mRNA (PMID 22079256)
- [potassium chromate(VI) co-treated with epigallocatechin gallate] results in decreased expression of RIDA mRNA (PMID 22079256)
- [potassium chromate(VI) co-treated with epigallocatechin gallate] results in decreased expression of RIGI mRNA (PMID 22079256)
- [potassium chromate(VI) co-treated with epigallocatechin gallate] results in increased expression of RIOK3 mRNA (PMID 22079256)
- [potassium chromate(VI) co-treated with epigallocatechin gallate] results in decreased expression of RIOX2 mRNA (PMID 22079256)
- [potassium chromate(VI) co-treated with epigallocatechin gallate] results in increased expression of RLF mRNA (PMID 22079256)
- [potassium chromate(VI) co-treated with epigallocatechin gallate] results in decreased expression of RMDN1 mRNA (PMID 22079256)
- [potassium chromate(VI) co-treated with epigallocatechin gallate] results in increased expression of RMND5A mRNA (PMID 22079256)
- [potassium chromate(VI) co-treated with epigallocatechin gallate] results in decreased expression of RMND5B mRNA (PMID 22079256)
- [potassium chromate(VI) co-treated with epigallocatechin gallate] results in decreased expression of RNASEH2A mRNA (PMID 22079256)
- [potassium chromate(VI) co-treated with epigallocatechin gallate] results in increased expression of RND1 mRNA (PMID 22079256)
- [potassium chromate(VI) co-treated with epigallocatechin gallate] results in decreased expression of RNF115 mRNA (PMID 22079256)
- [potassium chromate(VI) co-treated with epigallocatechin gallate] results in decreased expression of RNF13 mRNA (PMID 22079256)
- [potassium chromate(VI) co-treated with epigallocatechin gallate] results in decreased expression of RNF144B mRNA (PMID 22079256)
- [potassium chromate(VI) co-treated with epigallocatechin gallate] results in decreased expression of RNF170 mRNA (PMID 22079256)
- [potassium chromate(VI) co-treated with epigallocatechin gallate] results in decreased expression of RNF180 mRNA (PMID 22079256)
- [potassium chromate(VI) co-treated with epigallocatechin gallate] results in decreased expression of RNF182 mRNA (PMID 22079256)
- [potassium chromate(VI) co-treated with epigallocatechin gallate] results in decreased expression of RNF19A mRNA (PMID 22079256)
- [potassium chromate(VI) co-treated with epigallocatechin gallate] results in decreased expression of RNF213 mRNA (PMID 22079256)
- [potassium chromate(VI) co-treated with epigallocatechin gallate] results in decreased expression of RNF216 mRNA (PMID 22079256)
- [potassium chromate(VI) co-treated with epigallocatechin gallate] results in decreased expression of RNF217 mRNA (PMID 22079256)
- [potassium chromate(VI) co-treated with epigallocatechin gallate] results in decreased expression of RNF26 mRNA (PMID 22079256)
- [potassium chromate(VI) co-treated with epigallocatechin gallate] results in increased expression of RNF6 mRNA (PMID 22079256)
- [potassium chromate(VI) co-treated with epigallocatechin gallate] results in decreased expression of RNFT1 mRNA (PMID 22079256)
- [potassium chromate(VI) co-treated with epigallocatechin gallate] results in decreased expression of RNGTT mRNA (PMID 22079256)
- [potassium chromate(VI) co-treated with epigallocatechin gallate] results in decreased expression of ROCK2 mRNA (PMID 22079256)
- [potassium chromate(VI) co-treated with epigallocatechin gallate] results in decreased expression of ROR2 mRNA (PMID 22079256)
